DPYSL2: pathway-derived functional interactions
Reactome functional interaction network. Organism: Homo sapiens.

- DPYSL2 is acted on by [catalysis, same complex, shared input] CDK5, CDK5R1, FES, FYN, NRP1, PLXNA1, PLXNA2, PLXNA3, PLXNA4, SEMA3A.
- DPYSL2 is acted on by [catalysis] GSK3B.
- DPYSL2 is functionally linked, without direction, to [same complex, shared input] L1CAM.
- DPYSL2 is functionally linked, without direction, to [same complex] AP2A1, AP2A2, DPYSL5, NUMB.